# hsa-miR-505-3p

Organism: Homo sapiens
Source: miRTarBase
Content: experimentally tested microRNA to target interactions; genes are those of the organism named

Repressed targets with strong evidence (9):
- HK2 (hexokinase 2): Immunoprecipitaion (IP), Luciferase reporter assay, qRT-PCR, Western blotting (site UGUUCUCAGAAUCAGGUUGACAG); PMID 33520999
- SIRT3 (sirtuin 3): Luciferase reporter assay, Western blotting, Immunohistochemistry (IHC), Immunocytochemistry (ICC); Luciferase reporter assay, Western blotting, qRT-PCR (site GGGACUGCAGGUGUUGACA); PMID 33385630, 34646424
- NET1 (neuroepithelial cell transforming 1): Luciferase reporter assay, Western blotting, Immunohistochemistry (IHC), qRT-PCR, ELISA (site CCACUUCAAAGAUUUUUGUUGAA); PMID 33061457
- LINC01448 (long independently transcribed non-coding RNA 1448): Immunoprecipitaion (IP), Luciferase reporter assay, qRT-PCR, Western blotting (site uauACACUUGGAUAAAUGUUGACa); PMID 33520999
- AMFR (autocrine motility factor receptor): Luciferase reporter assay, qRT-PCR, Western blot; PMID 26032086
- TGFA (transforming growth factor alpha): Luciferase reporter assay; PMID 26832151
- PSMD10 (proteasome 26S subunit, non-ATPase 10): Luciferase reporter assay, qRT-PCR; PMID 26394032
- SRSF1 (serine and arginine rich splicing factor 1): Reporter assay;Western blot; PMID 20923760
- PTPN11 (protein tyrosine phosphatase non-receptor type 11): Luciferase reporter assay, RNA-seq, qRT-PCR (site GGAAGGCUUGCAAUGUGGUUGACU); PMID 33750466

Weak evidence from CLASH, PMID 23622248 (88):
- ALYREF (Aly/REF export factor)
- ANKRD13B (ankyrin repeat domain 13B)
- ANKRD13D (ankyrin repeat domain 13D)
- ASB1 (ankyrin repeat and SOCS box containing 1)
- BTAF1 (B-TFIID TATA-box binding protein associated factor 1)
- CCT7 (chaperonin containing TCP1 subunit 7)
- CD47 (CD47 molecule)
- CDC5L (cell division cycle 5 like)
- CSF1 (colony stimulating factor 1)
- CTSZ (cathepsin Z)
- CWC25 (CWC25 spliceosome associated protein)
- DDX6 (DEAD-box helicase 6)
- DHX9 (DExH-box helicase 9)
- DIP2C (DIP2 acetate--CoA ligase C (putative))
- DNAJB9 (DnaJ heat shock protein family (Hsp40) member B9)
- DROSHA (drosha ribonuclease III)
- EBNA1BP2 (EBNA1 binding protein 2)
- EEF1A1 (eukaryotic translation elongation factor 1 alpha 1)
- ELF4 (E74 like ETS transcription factor 4)
- EPHA4 (EPH receptor A4)
- FANCD2 (FA complementation group D2)
- FANCI (FA complementation group I)
- FBXO33 (F-box protein 33)
- FIS1 (fission, mitochondrial 1)
- FNBP1L (formin binding protein 1 like)
- GIGYF2 (GRB10 interacting GYF protein 2)
- GPLD1 (glycosylphosphatidylinositol specific phospholipase D1)
- H4C15 (H4 clustered histone 15)
- H4C4 (H4 clustered histone 4)
- HMGN4 (high mobility group nucleosomal binding domain 4)
- HNRNPA3 (heterogeneous nuclear ribonucleoprotein A3)
- HNRNPF (heterogeneous nuclear ribonucleoprotein F)
- HSPA1B (heat shock protein family A (Hsp70) member 1B)
- KDM4A (lysine demethylase 4A)
- LIMS1 (LIM zinc finger domain containing 1)
- MAP1S (microtubule associated protein 1S)
- MDC1 (mediator of DNA damage checkpoint 1)
- MKI67 (marker of proliferation Ki-67)
- MORF4L2 (mortality factor 4 like 2)
- MTA2 (metastasis associated 1 family member 2)
- MYBL2 (MYB proto-oncogene like 2)
- MYH10 (myosin heavy chain 10)
- MYO19 (myosin XIX)
- NABP2 (nucleic acid binding protein 2)
- NDRG1 (N-myc downstream regulated 1)
- NUCKS1 (nuclear casein kinase and cyclin dependent kinase substrate 1)
- OGFR (opioid growth factor receptor)
- ORC2 (origin recognition complex subunit 2)
- OSBP (oxysterol binding protein)
- OTUD5 (OTU deubiquitinase 5)
- PAICS (phosphoribosylaminoimidazole carboxylase and phosphoribosylaminoimidazolesuccinocarboxamide synthase)
- PDE4DIP (phosphodiesterase 4D interacting protein)
- PJA2 (praja ring finger ubiquitin ligase 2)
- PPP1CB (protein phosphatase 1 catalytic subunit beta)
- PPP1R13B (protein phosphatase 1 regulatory subunit 13B)
- PRC1 (protein regulator of cytokinesis 1)
- PRKCA (protein kinase C alpha)
- PRMT2IP (PRMT2 interacting protein)
- PRRC2B (proline rich coiled-coil 2B)
- PTCD1 (pentatricopeptide repeat domain 1)
- PUS7 (pseudouridine synthase 7)
- RPL9 (ribosomal protein L9)
- RPLP0 (ribosomal protein lateral stalk subunit P0)
- RPS15 (ribosomal protein S15)
- RRP1B (ribosomal RNA processing 1B)
- RUFY3 (RUN and FYVE domain containing 3)
- SEC13 (SEC13 homolog, nuclear pore and COPII component)
- SERBP1 (SERPINE1 mRNA binding protein 1)
- SNAP29 (synaptosome associated protein 29)
- STAMBP (STAM binding protein)
- TAF9 (TATA-box binding protein associated factor 9)
- THADA (THADA armadillo repeat containing)
- THOP1 (thimet oligopeptidase 1)
- TLE3 (TLE family member 3, transcriptional corepressor)
- TMEM185A (transmembrane protein 185A)
- TMOD3 (tropomodulin 3)
- TP53BP1 (tumor protein p53 binding protein 1)
- TPBG (trophoblast glycoprotein)
- TPD52 (tumor protein D52)
- TRIM28 (tripartite motif containing 28)
- TUBB (tubulin beta class I)
- TUBB3 (tubulin beta 3 class III)
- UBE2O (ubiquitin conjugating enzyme E2 O)
- UTRN (utrophin)
- XRCC6 (X-ray repair cross complementing 6)
- YTHDC2 (YTH N6-methyladenosine RNA binding protein C2)
- ZBTB9 (zinc finger and BTB domain containing 9)
- ZNF511 (zinc finger protein 511)

Weak evidence from HITS-CLIP, PMID 19536157 (10):
- TLK1 (tousled like kinase 1)
- SLC5A12 (solute carrier family 5 member 12)
- MAZ (MYC associated zinc finger protein)
- PET117 (PET117 cytochrome c oxidase chaperone)
- DMRT2 (doublesex and mab-3 related transcription factor 2)
- KCNH1 (potassium voltage-gated channel subfamily H member 1)
- KLHDC4 (kelch domain containing 4)
- BACE1 (beta-secretase 1)
- RHOH (ras homolog family member H)
- TGFBR2 (transforming growth factor beta receptor 2)

Weak evidence from HITS-CLIP, PMID 23313552 (16):
ZNF845, EDEM3, ZFP64, NEGR1, RBM28, SMAD2, CHEK1, SOD2, VBP1, COL4A1, DGS2, TNPO1, MCFD2, SRXN1, BAHD1, PRDM10

Weak evidence from HITS-CLIP, PMID 23824327 (28):
ZNF445 TMEM132B FBXL16 TET1 TNRC6C TREM1 MICAL2 KCNMB4 PTPRJ FAM89A FAHD2A NUDT16 POFUT4 GRK3 ACAP2 GNL3L TCF7L2 MYBPC1 GGCX ZNF652 CD226 NPTX1 IRS4 TYW5 ZNF208
INTU CSE1L POLG

Weak evidence from HITS-CLIP, PMID 27418678 (1):
- MTCL3 (MTCL family member 3)

Weak evidence from HITS-CLIP, PMID 28735896 (4):
LGALS8, MAML3, RGS2, RTL8C

Weak evidence from PAR-CLIP, PMID 20371350 (10):
UQCRFS1, ID4, YTHDF1, ZBTB18, TUBB2A, REST, TXNRD1, QSER1, EIF1AX, GID4

Weak evidence from PAR-CLIP, PMID 21572407 (14):
- SUB1 (SUB1 regulator of transcription)
- RSRC1 (arginine and serine rich coiled-coil 1)
- ATG2B (autophagy related 2B)
- GAS1 (growth arrest specific 1)
- FHIP2A (FHF complex subunit HOOK interacting protein 2A)
- TPRG1L (tumor protein p63 regulated 1 like)
- PRICKLE2 (prickle planar cell polarity protein 2)
- GJD3 (gap junction protein delta 3)
- CCND2 (cyclin D2)
- BEND4 (BEN domain containing 4)
- TNFAIP3 (TNF alpha induced protein 3)
- HOXA9 (homeobox A9)
- CSNK1A1 (casein kinase 1 alpha 1)
- DDX3X (DEAD-box helicase 3 X-linked)

Weak evidence from PAR-CLIP, PMID 22012620 (13):
- LINC03122 (long independently transcribed non-coding RNA 3122)
- EIF6 (eukaryotic translation initiation factor 6)
- SALL1 (spalt like transcription factor 1)
- XIAP (X-linked inhibitor of apoptosis)
- BMS1 (BMS1 ribosome biogenesis factor)
- IGF1 (insulin like growth factor 1)
- TRIM4 (tripartite motif containing 4)
- BTRC (beta-transducin repeat containing E3 ubiquitin protein ligase)
- JARID2 (jumonji and AT-rich interaction domain containing 2)
- GJB7 (gap junction protein beta 7)
- SYT4 (synaptotagmin 4)
- GRAMD4 (GRAM domain containing 4)
- ELK3 (ETS transcription factor ELK3)

Weak evidence from PAR-CLIP, PMID 22100165 (3):
CASTOR2, FZD5, NBPF8

Weak evidence from PAR-CLIP, PMID 22291592 (1):
SLC25A12

Weak evidence from PAR-CLIP, PMID 23446348 (9):
H3-3B, PNMA2, IL20RB, SOCS5, OPN5, UBE2D3, KBTBD6, SOX11, TSC22D3

Weak evidence from PAR-CLIP, PMID 23592263 (10):
- BICD2 (BICD cargo adaptor 2)
- BMP2 (bone morphogenetic protein 2)
- CANX (calnexin)
- HDLBP (high density lipoprotein binding protein)
- NCK2 (NCK adaptor protein 2)
- POFUT3 (protein O-fucosyltransferase 3)
- POLR2D (RNA polymerase II subunit D)
- TM9SF1 (transmembrane 9 superfamily member 1)
- TMEM37 (transmembrane protein 37)
- VMP1 (vacuole membrane protein 1)

Weak evidence from PAR-CLIP, PMID 24398324 (4):
ACER2, PISD, ZNG1A, ZNG1E

Weak evidence from PAR-CLIP, PMID 26701625 (3):
LTBP4, CLUH, SCD

Weak evidence from PAR-CLIP, PMID 27292025 (5):
DGKH, LSM4, PLEKHG3, RIMS4, SPINT2
